iECO111_1330: Cysteine Metabolism
Organism: Escherichia coli O111:H- str. 11128
14 reactions and 25 genes.

1. Alanyl aminopeptidase (cys-gly) (AMPTASECG), EC 3.4.11.2, 3.4.13.18, 3.4.11.23, 3.4.11.1, 3.4.13.-
   Cys Gly + H2O -> L-Cysteine + Glycine  (cytosol)
   Genes: pepD or pepN or pepA or pepB

2. Cysteine Desulfhydrase (CYSDS), EC 4.4.1.28, 4.4.1.8, 4.4.1.1
   L-Cysteine + H2O -> Hydrogen sulfide + Ammonium + Pyruvate  (cytosol)
   Genes: tnaA or metC

3. Cysteine synthase (CYSS), EC 2.5.1.47, 2.5.1.65
   O-Acetyl-L-serine + Hydrogen sulfide -> Acetate + L-Cysteine + H+  (cytosol)
   Genes: cysK or cysM

4. D-cysteine desulfhydrase (CYSDDS), EC 4.4.1.15
   D-Cysteine + H2O -> Hydrogen sulfide + Ammonium + Pyruvate  (cytosol)
   Genes: dcyD

5. L-cysteine sulfinic acid desulfurase (CYSSADS), EC 4.1.1.12, 4.4.1.1
   3-Sulfino-L-alanine + 2 H+ -> L-Alanine + Sulfur dioxide  (cytosol)
   Genes: csdA

6. 3-mercaptopyruvate sulfurtransferase (MCPST), EC 2.8.1.2
   Hydrogen cyanide + Mercaptopyruvate -> H+ + Pyruvate + Thiocyanate  (cytosol)
   Genes: sseA

7. Sulfate adenyltransferase (SADT2), EC 2.7.7.4
   ATP + GTP + H2O + Sulfate -> Adenosine 5'-phosphosulfate + GDP + Phosphate + Diphosphate  (cytosol)
   Genes: cysN and cysD

8. Adenylyl-sulfate kinase (ADSK), EC 2.7.1.25
   Adenosine 5'-phosphosulfate + ATP -> ADP + H+ + 3'-Phosphoadenylyl sulfate  (cytosol)
   Genes: cysC

9. Phosphoadenylyl-sulfate reductase (thioredoxin) (PAPSR), EC 1.8.4.8
   3'-Phosphoadenylyl sulfate + Reduced thioredoxin -> 2 H+ + Adenosine 3',5'-bisphosphate + Sulfite + Oxidized thioredoxin  (cytosol)
   Genes: (cysH and trxC) or (cysH and trxA)

10. 3',5'-bisphosphate nucleotidase (BPNT), EC 3.1.3.7, 3.1.3.97
   H2O + Adenosine 3',5'-bisphosphate -> AMP + Phosphate  (cytosol)
   Genes: cysQ

11. Sulfite reductase (NADPH2) (SULR), EC 1.8.1.2
   5 H+ + 3 NADPH + Sulfite -> 3 H2O + Hydrogen sulfide + 3 NADP+  (cytosol)
   Genes: cysI and cysJ

12. Phosphoadenylyl-sulfate reductase (glutaredoxin) (PAPSR2), EC 1.8.4.8
   Glutaredoxin (reduced) + 3'-Phosphoadenylyl sulfate -> Glutaredoxin (oxidized) + 2 H+ + Adenosine 3',5'-bisphosphate + Sulfite  (cytosol)
   Genes: (cysH and grxA) or (cysH and grxB) or (cysH and ydhD) or (cysH and grxC)

13. Serine O-acetyltransferase (SERAT), EC 2.3.1.30
   Acetyl-CoA + L-Serine <-> O-Acetyl-L-serine + CoA  (cytosol)
   Genes: cysE

14. S-sulfo-L-cysteine sulfite lyase (SCYSSL)
   2 Reduced glutathione + S-Sulfo-L-cysteine -> L-Cysteine + Oxidized glutathione + H+ + Sulfite  (cytosol)

Genes: cysC, pepD, pepN, pepA, pepB, dcyD, tnaA, metC, cysK, cysM, csdA, cysQ, sseA, cysH, trxC, trxA, grxA, grxB, ydhD, grxC, cysN, cysD, cysE, cysI, cysJ